SRR
Organism: Homo sapiens

Complexes listed under this subunit:
1. SRR x2 [PDB; PDB:5x2l, PDB:7nbf, PDB:7nbd, PDB:6zsp, PDB:6slh, PDB:7nbc, PDB:7nbg, PDB:6zuj]